NREP, HIPK2, PRDM16, SMAD3 and their roles in the canonical TGFB signalling pathway
High-Coverage Whole-Exome Sequencing Identifies Candidate Genes for Suicide in Victims with Major Depressive Disorder. Dóra Tombácz, et al. Sci Rep. 2017;7:7106. PMC5541090, F1

NREP, HIPK2, PRDM16, SMAD3 and their roles in the canonical TGF-β signalling pathway. The region-dependent accumulation of rare variants dataset was significantly enriched in the genes connected to the TGF-β pathway. Highlighted are the four genes contained in the dataset. Interactions were drawn using Pathvisio 3.2.4.

Text mining of the figure suggests these Homo sapiens genes: NREP, TGFBR1, TGFBR2, SMAD2, SMAD3, SMAD4, HIPK2, PRDM16
